A KEGG ortholog group

[Functional classification]
  KEGG Orthology (KO) > Not Included in Pathway or Brite > Unclassified: signaling and cellular processes > Structural proteins

Name of this ortholog: membrane-associated protein TcaA
KEGG ortholog K21463
Symbol: tcaA

[Cross-references]
  COG: COG4640

[References]
  Brandenberger M et al. Inactivation of a novel three-cistronic operon tcaR-tcaA-tcaB increases teicoplanin resistance in Staphylococcus aureus. Biochim Biophys Acta 1523:135-9 (2000) PMID:11042376
